Causal activity model. Organism: Homo sapiens.

1. serine-type endopeptidase activity, enabled by MASP1 [PMID 27535802]
   input: CFD [PMID 27535802]
   occurs in: extracellular region [PMID 27535802]
   part of: zymogen activation (part of complement activation, alternative pathway) [PMID 27535802]
   directly positively regulates (+) step 2 (CFD serine-type endopeptidase activity) [PMID 27535802]

2. serine-type endopeptidase activity, enabled by CFD [PMID 22362762]
   input: CFB [PMID 22362762]
   occurs in: extracellular region [PMID 6769474]
   part of: complement activation, alternative pathway [PMID 22362762]
   directly positively regulates (+) step 4 (CFB serine-type endopeptidase activity) [PMID 22362762]

3. antigen binding, enabled by C3 [PMID 3897448]
   occurs in: symbiont cell surface [PMID 3897448]
   part of: opsonization (part of complement activation, classical pathway) [PMID 3897448]
   directly positively regulates (+) step 4 (CFB serine-type endopeptidase activity) [PMID 3897448]

4. serine-type endopeptidase activity, enabled by CFB [PMID 3638964]
   input: C3 [PMID 3638964]
   occurs in: symbiont cell surface [PMID 30643019]
   part of: protein maturation (part of complement activation, alternative pathway) [PMID 3638964]
   directly positively regulates (+) step 5 (C3 antigen binding) [PMID 3638964]

5. antigen binding, enabled by C3 [PMID 3897448]
   occurs in: symbiont cell surface [PMID 3897448]
   part of: opsonization (part of complement activation, alternative pathway) [PMID 3897448]
   directly positively regulates (+) step 6 (CFB serine-type endopeptidase activity) [PMID 3897448]

6. serine-type endopeptidase activity, enabled by CFB [PMID 30643019]
   input: C5 [PMID 30643019]
   occurs in: symbiont cell surface [PMID 30643019]
   part of: protein maturation (part of activation of membrane attack complex (part of complement activation, alternative pathway)) [PMID 30643019]
   directly positively regulates (+) step 8 (membrane attack complex wide pore channel activity) [PMID 18204047]; step 7 (C5 chemokine activity) [PMID 18204047]

7. chemokine activity, enabled by C5 [PMID 342601]
   input: C5AR1 [PMID 37852260]
   occurs in: extracellular region [PMID 37852260]
   part of: leukocyte chemotaxis (part of complement activation) [PMID 342601]

8. wide pore channel activity, enabled by membrane attack complex (made of C5, C6, C7, C8A, C8B, C8G, C9) [PMID 30552328]
   occurs in: other organism cell membrane [PMID 30552328]
   part of: killing of cells of another organism (part of complement activation) [PMID 30552328]

Gene products: C3, C5, C5AR1, C6, C7, C8A, C8B, C8G, C9, CFB, CFD, MASP1

Model: The alternative complement pathway (Human).